EC 6.3.1.4: aspartate--ammonia ligase (ADP-forming)

Reaction catalysed:
- L-aspartate + NH4(+) + ATP = L-asparagine + ADP + phosphate + H(+)
Other names: asparagine synthetase (ADP-forming)
Class: Ligases (EC 6.-.-.-) > Forming carbon-nitrogen bonds (EC 6.3.-.-) > Acid--ammonia (or amine) ligases (amide synthases) (EC 6.3.1.-)
Rhea reactions: L-aspartate + NH4(+) + ATP = L-asparagine + ADP + phosphate + H(+) (RHEA:14197)
